Hexachlorocyclohexane
Canis lupus familiaris, Comparative Toxicogenomics Database, MeSH D001556

Hexachlorocyclohexane affects the activity of protein:
- CDIPT (PMID 2579070)

Interactions in context:
- [Hexachlorocyclohexane affects the activity of CDIPT protein] which results in decreased abundance of Cytidine Monophosphate (PMID 2579070)

Effects on cell and tissue processes:
- Hexachlorocyclohexane results in increased apoptotic process, in Kidney, Cell Line (PMID 20077184)
- Hexachlorocyclohexane results in increased response to oxidative stress, in Kidney, Cell Line (PMID 20077184)
